MNXR186603: reaction in the MetaNetX namespace

Reaction: S-adenosyl-L-homocysteine + mitomycin B = S-adenosyl-L-methionine + 6-demethylmitomycin B
Mass and charge balanced.

The same reaction in each source database:
- ModelSEED rxn45956: S-Adenosyl-L-methionine + 6-demethylmitomycin B = S-Adenosyl-homocysteine + mitomycin B
